C-Abl Inhibitor Imatinib Enhances Insulin Production by B Cells: C-Abl Negatively Regulates Insulin Production via Interfering with the Expression of NKx2.2 and GLUT-2
C-Abl Inhibitor Imatinib Enhances Insulin Production by β Cells: C-Abl Negatively Regulates Insulin Production via Interfering with the Expression of NKx2.2 and GLUT-2. Chang-Qing Xia, et al. PLoS One. 2014;9(5):e97694. PMC4023982, Figure 7

β cells receiving glucose signals upon glucose intracellular transportation by GLUT2 transporters up-regulate insulin gene positive regulatory factors, e.g. PDX-1 and NKx2.2 to enhance insulin gene expression. On the other hand, β cells initiate the negative regulatory pathway through up-regulating C-ABL expression, and C-ABL in turn down-regulates gene expression of NKx2.2 and its downstream insulin gene, as well as GLUT2.

Text mining of the figure suggests these Homo sapiens genes: SLC2A2, PDX1, ABL1
